Alkylation, DNA leads to Decrease, Sperm count
Key event relationship 3771, AOP-Wiki
Upstream event: Alkylation, DNA
Downstream event: Decrease, Sperm count

Taxa (evidence): human (high), rat (high), mouse (high), Macaca mulatta (moderate)
Life stages: All life stages
Sex: Male (high)

Part of:
- Alkylation of DNA leading to decreased sperm count (AOP 322)

Description:
DNA alkylating agents can form covalent adducts in the DNA of any exposed cell types; however, actively proliferating germ cells, particularly spermatogonia, are especially susceptible to the cytotoxic consequences of alkylation damage. During DNA replication, alkyl adducts can interfere with replication fork progression and activate DNA damage response pathways. Persistent or unrepaired lesions can result in cell cycle arrest and apoptosis, leading to depletion of differentiating germ cell populations and, consequently, reduced sperm production.

Biological plausibility:
The biological plausibility of this KER is strong. DNA alkylation refers to the covalent addition of alkyl groups (e.g., methyl, ethyl, propyl) to nucleotides at noncanonical positions in DNA, generating lesions that interfere with DNA replication, transcription, and chromosome integrity (Soll et al., 2017). These lesions can occur across all stages of spermatogenesis and trigger downstream signalling cascades that lead to apoptosis. Across species, actively proliferating cells have long been shown to be particularly susceptible to chemotherapeutic alkylating drugs due to ongoing DNA replication; this provides a conserved biological basis for alkylation-induced impairment of spermatogenesis (Drewinko et al., 1981; Meistrich, 1982a).
Unrepaired alkylation damage in male germ cells can block DNA replication and induce base mispairing and strand breaks, which activate DNA damage response pathways and lead to cell cycle arrest and selective elimination of damaged cells through programmed cell death (Kaina, 2003). This stringent quality control mechanism is important to preserve germline genomic integrity; however, it inevitably reduces the supply of cells progressing through spermatogenesis (Agarwal et al., 2020; Li et al., 2025). Therefore, DNA alkylation-induced apoptosis in germ cells can plausibly lead to reduced sperm counts.
The consequences of alkylation-induced apoptosis on sperm counts vary depending on the developmental stage at which the damage occurs. Alkylation of DNA in proliferating or differentiating germ cells at early (pre-meiotic) stages compromises the ability of the testis to replenish the pool of developing germ cells and can cause sustained or irreversible reductions in sperm counts (Meistrich et al., 2013).
Meiosis gives rise to spermatocytes, which have tightly regulated meiotic DNA damage checkpoints to coordinate repair of endogenous programmed DNA strand breaks (Hunter, 2015). Alkylation-induced DNA lesions in meiotic cells can increase the overall repair burden and interfere with the tightly regulated repair of programmed meiotic breaks. When lesions persist, checkpoint signaling promotes the elimination of defective meiotic cells (Roeder and Bailis, 2000; Li et al., 2025). However, this effect is typically temporary because surviving SSCs can repopulate the seminiferous epithelium over time (Meistrich, 1982a).
In contrast, post-meiotic germ cells in late spermatogenesis are largely DNA repair deficient; thus, DNA damage at this stage can only be repaired after fertilization through maternal repair mechanisms (Olsen et al., 2005; Newman et al., 2021). Alkylation of DNA in post-meiotic germ cells does not typically drive germ cell death (and thus reduced sperm counts) contributing instead to sperm DNA damage and reduced sperm quality.
In addition to germ cells, alkylation damage in testicular Sertoli and Leydig cells may also indirectly contribute to reduced sperm counts through disruption of structural support and hormonal regulation required for spermatogenesis. However, differentiating germ cells are considered particularly sensitive targets of alkylating agents due to ongoing DNA replication, and are likely the primary drivers of alkylation-induced impairment of sperm production.
In addition to impacts on adult spermatogenesis, clinical and experimental studies demonstrate that exposure to alkylating chemotherapeutic agents during prepubertal or adolescent ages can impair germ cell populations and lead to persistent reductions in sperm production detectable in adulthood (reviewed by Delessard et al., 2019). Alterations in Sertoli cells and Leydig cells have also been reported following chemotherapy exposure, albeit the effects are inconsistent across studies and do not yet allow definitive conclusions (Delessard et al., 2019). These observations in cancer survivors and experimental models support the relevance of early-life stages and the delayed manifestation of impaired spermatogenesis following chemotherapy.
Together, these well-established biological processes support strong plausibility for a causal relationship between DNA alkylation damage and reduced sperm counts. While alkylation damage can occur across all stages of spermatogenesis, effects on sperm counts are primarily driven by damage to proliferating and meiotic germ cells and have typically been observed following exposure in sexually mature individuals. However, exposures during early developmental stages may result in more persistent or severe impairments due to disruption of the germ cell pool, with effects becoming apparent later in adulthood.

Empirical evidence:
Strong empirical evidence is available from experimental animal models and human clinical observations. Although direct measurement of both DNA adducts and sperm counts in the same study is limited, a substantial body of evidence demonstrates consistent patterns of temporal and dose concordance across studies examining well-characterized DNA alkylating agents. Human data further support the biological relevance of this relationship.
Altakroni et al. (2021) analyzed 105 semen samples from men undergoing assisted reproduction treatment (ART)and quantified the levels of N7-methyldeoxyguanosine (N7-MedG), a biomarker of exposure to methylating agents, in sperm genomic DNA using an immunoslotblot assay. A negative correlation was noted between N7-MedG concentrations and sperm concentration (Spearman's rank correlation coefficient= -0.32, p<0.001). Logistic regression analyses demonstrated that the elevated N7-MedG level was significantly associated with low sperm concentration (odds ratio [OR] = 6.46, 95% CI: 1.51-27.7); this association remained strong after adjustment for other DNA damage markers, including the percentage of sperm with high DNA damage and median % tail DNA measured by the neutral comet assay (adjusted OR = 6.42, 95% CI: 1.47-28.0) (Altakroni et al., 2021). This study provides evidence linking DNA alkylation to reduced sperm counts in humans.
It is well characterized that various DNA adducts rapidly form in mouse male germ cells within two hours after exposure to alkylating agents: N-ethyl-N-nitrosourea (ENU), ethyl methanesulfonate (EMS), and diethyl sulfate (DES). The frequency of adduct formation increases with dose, supporting dose-dependent activation of the upstream KE. Data for ENU exposure are shown as examples (Figure 1) (van Zeeland et al., 1990).
Accordingly, DNA adduct formation can be reasonably inferred following exposures to well-characterized DNA alkylating agents. Empirical evidence supporting this KER primally comes from studies in animals and humans. Below, we summarize human clinical observations and selected data on several alkylating medications as examples to illustrate consistent patterns of reduced sperm counts following exposure.
Evidence in human
Azoospermia (absence of sperm in semen, < 0.1 million cells/mL) and oligozoospermia (semen with a low sperm count, 0.1-10 million cells/mL) are well-recognized side effects of cancer treatment with alkylating agents in men of reproductive age (reviewed by Howell and Shalet, 2005; Okada and Fujisawa, 2018). Dramatic declines in ejaculated sperm counts can occur within 1-2 months after receiving the treatment, while azoospermia usually occur after 2 months (Meistrich et al., 2013). The duration and reversibility of treatment-induced azoospermia is largely dependent on the dose of the drugs administered (Okada and Fujisawa, 2018).
Clinical studies provide evidence linking treatment with alkylating agents to reduced sperm counts in humans. More than 50% of patients with malignant lymphomas developed azoospermia after receiving chlorambucil treatment at a cumulative dose of more than 400 mg (Richter et al., 1970; Cheviakoff et al., 1973). Similarly, in 35 patients treated with cyclophosphamide, sperm production in 22 patients declined to azoospermic levels, and 6 declined to oligozoospermic levels within a few months after treatment initiation (Meistrich et al., 1992). In this cohort, patients received less than 7.5 g/m2 (median dose 4.1 g/m2) of cyclophosphamide restored sperm production to a normal range within 5 years, whereas only 10% of patients recovered when treated with higher doses (> 7.5 g/m2), likely reflecting SSC depletion due to cumulative cytotoxicity (Meistrich et al., 1992).
Consistent patterns have also been reported for chemotherapy regimens containing alkylating agents. For instance, MVPP (mustine, vinblastine, procarbazine, and prednisolone) and COPP (cyclophosphamide, vincristine, procarbazine, and prednisolone) caused azoospermia in more than 90% of adult patients (reviewed by Howell and Shalet, 2005). When the doses of alkylating agents were reduced in these regimens, gonadotoxicity was also reduced, suggesting the role of DNA alkylation in causing reduced sperm counts and a dose-dependent relationship (Okada and Fujisawa, 2018).
Long-term reproductive effects of alkylating drugs and irradiation during early life stages have been reported. Green et al. (2014) evaluated semen parameters in 214 adult male survivors of childhood cancer who had received alkylating chemotherapeutic drugs. Azoospermia was diagnosed in 53 (25%) of participants and oligospermia in 59 (28%); the mean cumulative alkylating agent dose was higher in both groups than in participants with normospermia. Moreover, alkylating agent exposure was negatively correlated with sperm concentrations (r=-0.37, p<0.0001); specifically, each 1000 mg/m2 increase in cumulative dose increased the odds of azoospermia by 22% (Green et al., 2014).
Beaud et al. (2019) revealed correlations between sperm parameters and treatment characteristics in 13 childhood cancer survivors. The participants received various doses of Mustargen®, procarbazine, or cyclophosphamide around puberty. Despite the small sample size, a strong link was observed between lower sperm counts and the use of alkylating agents (Spearman's rank correlation coefficient r=-0.62, p≤0.05), but not the use of other two non-alkylating drug classes, vinca alkaloids (r=0.07, p>0.05) and anthracyclines (r=-0.02, p>0.05) (Beaud et al., 2019).
Evidence in animal models in vivo
Meistrich (1982a) examined the effects of triethylenethiophosphoramide (thio-TEPA) on testicular cell survival and sperm production in C3H mice. Male mice were injected i.p. with eight doses of thio-TEPA (0-35 mg/kg), and the number of sperm heads was counted in testis homogenates. Thio-TEPA exerts its anticancer activity through the formation of alkyl DNA adducts (Musser et al., 1989; Grigorii et al., 1991). A clear dose-dependent decrease in sperm head numbers was observed 8 weeks post-treatment. At doses ≥ 10 mg/kg, sperm counts were reduced to less than 10% of the control level, while the highest dose (35 mg/kg) reduced the number to ~1% of control (Meistrich, 1982a). These findings demonstrate dose concordance, with increasing exposure to this known alkylating agents associated with progressively greater reductions in sperm counts, and these decreases occur subsequent to treatment with alkylating agents, consistent with temporal concordance.
The same research group further examined spermatogenesis in C3H mice following single i.p. injections of 14 chemotherapeutic drugs, including 7 alkylating agents (Meistrich et al., 1982b). Eleven days post-treatment, histological analyses showed that spermatogonial cells were the most sensitive germ cell population to cell death, whereas the spermatocytes and spermatids were relatively resistant at this time point, consistent with known biology. Dose-dependent loss of differentiating spermatogonia was observed following treatment with lomustine (40 mg/kg), mustargen (3 mg/kg), carmustine (10 and 60 mg/kg), mitomycin C (1.5 and 5 mg/kg), chlorambucil (20 mg/kg), thio-TEPA (3 and 26 mg/kg), and procarbazine (120 and 800 mg/kg). Assessment of sperm production at later time points supports temporal concordance between alkylation-induced germ cell loss and downstream reductions in sperm counts. Testicular sperm counts in testis homogenates measured 29 days post-treatment confirmed moderate to strong killing effects of alkylating agents on differentiating spermatogonia; all drugs reduced sperm counts to less than 10% of control within the dose range tested. Sperm counts measured 56 days after treatment reflect stem cell survival and recovery capacity of sperm production. At this timepoint, lomustine and mustargen induced up to a 25% decrease in sperm head numbers, whereas carmustine, chlorambucil, mitomycin C, and procarbazine reduced sperm counts to 30-60% of control levels. Nearly no sperm were counted in testes treated with thio-TEPA at 26 mg/kg, indicating minimal stem cell survival and recovery. Thus, a large number of alkylating agents lead to spermatogonial cell death and decline in sperm counts.
Busulfan, a potent bifunctional alkylating agent, produced similar effects. Bucci and Meistrich (1987) reported clear dose-dependent decreases in testicular sperm counts in C3H mice exposed to busulfan (6, 13, 20, 28, 40 mg/kg) via i.p. injection. The dose required to reduce sperm head numbers by 50% of controls was estimated at 10 mg/kg at 29 days and 8 mg/kg at 56 days post-treatment. At 44 weeks, testicular and epididymal sperm counts remained significantly decreased by more than 50% in mice treated with busulfan ≥ 20 mg/kg compared to controls, while sperm counts returned to normal ranges in the lower dose groups (Bucci and Meistrich, 1987). These data demonstrate delayed onset and persistence of reduced sperm counts following exposure to a potent alkylating agent, supporting strong dose and temporal concordance and limited recovery of SSCs at higher doses.
Similar findings have been reported in a non-human primate model, supporting the conservation of this KER across species. Hermann et al. (2009) reported the effects of a single intravenous exposure to busulfan (4, 8, 12 mg/kg) exposure on spermatogenesis in adult rhesus macaques. Semen samples were collected weekly and total sperm counts per ejaculate were monitored for up to 52 weeks. Exposure to all three doses of busulfan caused dose-dependent and progressive decreases in sperm counts, which declined to zero by 7 weeks in animals treated with 12 mg/kg busulfan, and by 10 weeks following treatment with 4 mg/kg and 8 mg/kg busulfan. Testis volumes were also decreased correspondingly. Animals treated with 4 mg/kg busulfan restored normal spermatogenesis by 24 weeks following the exposure, albeit the sperm count is still lower than those in the controls. In contrast, sperm counts remained undetectable 52 weeks following exposure to 8 mg/kg and 12 mg/kg busulfan, suggesting SSC depletion and a longe-term loss of fertility. This study provides strong evidence for temporal and dose concordance, as reductions in sperm counts occur after exposure with a delay consistent with spermatogenic progression, with higher doses leading to more rapid and sustained depletion of sperm.
Repeated administration of a potent alkylating agent, ENU (100 mg/kg/week for three weeks), in C57BL/6J mice caused a delayed but significant reduction in sperm counts (Yin et al., 2014). No significant change in sperm count was observed during the first two weeks following the initial exposure, confirming that lack of apoptotic response in post-meiotic germ cells; however, sperm counts declined markedly from weeks 3-8 and reached near-zero levels by week 8. Sperm counts then gradually recovered, reaching approximately 85% of control levels by week 12, indicating profound but reversible impairment of spermatogenesis following ENU exposure (Figure 2). This study provides indirect support for essentiality through a stop-start (stressor removal) design.
In another Balb/c mouse study examining germline chromatin damage and sperm counts, ENU was used as a positive control. A single i.p. injection of 75 mg/kg of ENU at 8 weeks of age resulted in a delayed ~43% decrease in cauda epididymal sperm counts at 18 weeks of age, relative to control, accompanied by increased sperm DNA fragmentation and elevated germline mutation frequencies (Swayne et al., 2012). These studies provide strong temporal evidence.
Prenatal exposure studies provide evidence that early life exposure to alkylating agents and ionizing radiation can cause long-term effects on spermatogenesis. Comish et al. (2014) exposed pregnant 129 mice to either whole-body irradiated (0.8 Gy) or cyclophosphamide (7.5 mg/kg, i.p.) on embryonic days E10.5 and E11.5, corresponding to a critical period of primordial germ cell development. Male offspring were evaluated for testicular development and sperm production. At 4 weeks of age, male offspring from both treatment groups presented significantly reduced testicular weights (~70% of control), indicative of significant germ cell loss. The average number of atrophic Sertoli cell-only seminiferous tubules increased from 1.7 per testis section in controls to 4.8-5.8 tubules per section in irradiated and cyclophosphamide-treated animals. At 8 weeks of age, testicular weight remained reduced to 78% of control values, while testicular head counts and epididymal sperm counts were reduced to 62%-70% of control levels. These findings demonstrate that alkylation damage during fetal life can result in long-lasting germ cell depletion and reductions in sperm production in adulthood.
Together, these findings demonstrate that alkylation-induced genomic damage in male germ cells is consistently associated with impaired spermatogenesis and reduced sperm output. Although direct measurement of DNA adduct formation and sperm counts within the same study is uncommon, parallel evidence from studies of well-characterized alkylating agents shows consistent, dose-dependent changes in both KEs, supporting dose concordance. Significant reductions in sperm output are typically observed weeks to months following exposure, reflecting the time required for species-specific spermatogenic transit and confirming temporal concordance. The extent, duration, and reversibility of these effects highly depend on exposure dose, survival of SSCs, and spermatogenic kinetics in the test species.

Uncertainties and inconsistencies:
Several uncertainties remain in this KER. First, DNA alkyl adducts in germ cells and sperm output are rarely measured in the same study, and many studies rely on surrogate markers of DNA damage, such as DNA strand breaks, making it difficult to attribute downstream effects specifically to DNA alkylation.
Second, reduced sperm count can arise through multiple mechanisms. In addition to direct alkylation-induced DNA damage in germ cells, other defects such as spermiation failure (i.e., retention of mature spermatozoa in late stage tubules) (Meistrich et al., 1982b), Sertoli cell dysfunction (Cui et al. 2024), and hormonal disruption (Sriram et al., 2024) may co-occur with alkylation damage and contribute to reduced testicular or epididymal sperm output. Moreover, alkylating agents have been shown to induce epigenetic alterations in sperm, including changes in DNA methylation at specific fertility-related genes (Altakroni et al., 2021). These alterations are associated with sperm DNA damage and reduced sperm counts (Jenkins et al., 2016); however, reported correlations between DNA damage markers and methylation are gene-specific and inconsistent across studies (Altakroni et al., 2021). As such, the relative contribution of epigenetic dysregulation to reduced sperm counts in this context remains uncertain.
Although Altakroni et al. (2021) reported an association between N7-MedG levels and decreased sperm concentration in 105 patients, this result was not replicated in a smaller follow-up study (n=16) (Altakroni et al., 2025). The latter study was based on a limited number of samples with N7-MedG measurements, which may have reduced statistical power. No significant correlations between N7-MedG levels, sperm concentration, or neutral comet assay measures (% tail DNA), despite observing a significant association with reduced fertilization rates.

Quantitative understanding:
The threshold level of DNA alkylation required to result in reduced sperm counts is not clearly defined. As DNA alkylation occurs rapidly following exposure and the effects on sperm counts are typically observed weeks to months later, more work is necessary to establish a quantitative relationship for this KER.

Taxonomic applicability:
This KER is supported primarily by mammalian data (rodents and humans) and is applicable to other eukaryotic species that produce sperm. DNA adducts can occur in any cell type, but this KER is specific to the male germline. Although reduced sperm count can only be measured after sexual maturity, DNA alkylation may occur during fetal, juvenile, or adult life stages. Exposure during early development can impair germ cell populations and lead to delayed reductions in sperm production that become evident after reproductive maturation.

References:
Agarwal, A., Majzoub, A., Baskaran, S., Selvam, M. K. P., Cho, C. L., Henkel, R., Finelli, R., Leisegang, K., Sengupta, P., Barbarosie, C., Parekh, N., Alves, M. G., Ko, E., Arafa, M., Tadros, N., Ramasamy, R., Kavoussi, P., Ambar, R., Kuchakulla, M., … Shah, R. (2020). Sperm DNA Fragmentation: A New Guideline for Clinicians. The World Journal of Men’s Health, 38(4), 412–471. https://doi.org/10.5534/wjmh.200128
Altakroni, B., Nevin, C., Carroll, M., Murgatroyd, C., Horne, G., Brison, D. R. & Povey, A. C. (2021). The marker of alkyl DNA base damage, N7-methylguanine, is associated with semen quality in men. Scientific Reports, 11(1), 3121. https://doi.org/10.1038/s41598-021-81674-x
Altakroni, B., Hunter, H., Horne, G., Brison, D. R. & Povey, A. C. (2025). DNA damage in prepared semen is negatively associated with semen quality and fertilisation rate in assisted reproduction technology (ART) treatment. Human Fertility,28(1), 2442450. https://doi.org/10.1080/14647273.2024.2442450
Beaud, H., Albert, O., Robaire, B., Rousseau, M. C., Chan, P. T. K. & Delbes, G. (2019). Sperm DNA integrity in adult survivors of paediatric leukemia and lymphoma: A pilot study on the impact of age and type of treatment. PLoS ONE, 14(12), e0226262. https://doi.org/10.1371/journal.pone.0226262
Bucci, L. R. & Meistrich, M. L. (1987). Effects of busulfan on murine spermatogenesis: cytotoxicity, sterility, sperm abnormalities, and dominant lethal mutations. Mutation Research/Fundamental and Molecular Mechanisms of Mutagenesis, 176(2), 259–268. https://doi.org/10.1016/0027-5107(87)90057-1
Comish, P. B., Drumond, A. L., Kinnell, H. L., Anderson, R. A., Matin, A., Meistrich, M. L. & Shetty, G. (2014). Fetal Cyclophosphamide Exposure Induces Testicular Cancer and Reduced Spermatogenesis and Ovarian Follicle Numbers in Mice. PLoS ONE, 9(4), e93311. https://doi.org/10.1371/journal.pone.0093311
Cheviakoff, S., Calamera, J. C., Morgenfeld, M. & Mancini, R. E. (1973). Recovery of spermatogenesis in patients with lymphoma after treatment with chlorambucil. Reproduction, 33(1), 155–157. https://doi.org/10.1530/jrf.0.0330155
Cui, Y., Harteveld, F., Omar, H. A. M. B., Yang, Y., Bjarnason, R., Romerius, P., Sundin, M., Nyström, U. N., Langenskiöld, C., Vogt, H., Henningsohn, L., Frisk, P., Vepsäläinen, K.,
Delessard, M., Saulnier, J., Rives, A., Dumont, L., Rondanino, C. & Rives, N. (2020). Exposure to Chemotherapy During Childhood or Adulthood and Consequences on Spermatogenesis and Male Fertility. International Journal of Molecular Sciences, 21(4), 1454. https://doi.org/10.3390/ijms21041454
Green, D. M., Kawashima, T., Stovall, M., Leisenring, W., Sklar, C. A., Mertens, A. C., Donaldson, S. S., Byrne, J. & Robison, L. L. (2009). Fertility of Male Survivors of Childhood Cancer: A Report From the Childhood Cancer Survivor Study. Journal of Clinical Oncology, 28(2), 332–339. https://doi.org/10.1200/jco.2009.24.9037
Grigorii, V. A., Leonid, F. S., Tatyana, L. P., Oleg, A. B., Olga, Yu. L. & Vadim, S. S. (1991). Direct observation of the alkylation products of deoxyguanosine and DNA by fast atom bombardment mass spectrometry. Biological Mass Spectrometry, 20(11), 665–668. https://doi.org/10.1002/bms.1200201103
Musser, S. M., Pan, S. S. & Callery, P. S. (1989). Liquid chromatography-thermospray mass spectrometry of DNA adducts formed with mitomycin C, porfiromycin and thiotepa. Journal of Chromatography, 474(1), 197–207. https://doi.org/10.1016/s0021-9673(01)93915-9
Petersen, C., Mitchell, R. T., Guo, J., Alves-Lopes, J. P., Jahnukainen, K. & Stukenborg, J.-B. (2024). Prior exposure to alkylating agents negatively impacts testicular organoid formation in cells obtained from childhood cancer patients. Human Reproduction Open, 2024(3), hoae049. https://doi.org/10.1093/hropen/hoae049
Drewinko, B., Patchen, M., Yang, L. Y. & Barlogie, B. (1981). Differential killing efficacy of twenty antitumor drugs on proliferating and nonproliferating human tumor cells. Cancer Research, 41(6), 2328–2333.
Hermann, B. P., Sukhwani, M., Lin, C., Sheng, Y., Tomko, J., Rodriguez, M., Shuttleworth, J. J., McFarland, D., Hobbs, R. M., Pandolfi, P. P., Schatten, G. P. & Orwig, K. E. (2009). Characterization, Cryopreservation, and Ablation of Spermatogonial Stem Cells in Adult Rhesus Macaques. Stem Cells, 25(9), 2330–2338. https://doi.org/10.1634/stemcells.2007-0143
Howell, S. J. & Shalet, S. M. (2005). Spermatogenesis After Cancer Treatment: Damage and Recovery. JNCI Monographs, 2005(34), 12–17. https://doi.org/10.1093/jncimonographs/lgi003
Hunter, N. (2015). Meiotic Recombination: The Essence of Heredity. Cold Spring Harbor Perspectives in Biology, 7(12), a016618. https://doi.org/10.1101/cshperspect.a016618
Jenkins, T. G., Aston, K. I., Hotaling, J. M., Shamsi, M. B., Simon, L. & Carrell, D. T. (2016). Teratozoospermia and asthenozoospermia are associated with specific epigenetic signatures. Andrology, 4(5), 843–849. https://doi.org/10.1111/andr.12231
Kaina, B. (2003). DNA damage-triggered apoptosis: critical role of DNA repair, double-strand breaks, cell proliferation and signaling. Biochemical Pharmacology, 66(8), 1547–1554. https://doi.org/10.1016/s0006-2952(03)00510-0
Li, N., Wang, H., zou, S., Yu, X. & Li, J. (2025). Perspective in the Mechanisms for Repairing Sperm DNA Damage. Reproductive Sciences, 32(1), 41–51. https://doi.org/10.1007/s43032-024-01714-5
Meistrich, M. L. (1982a). Quantitative Correlation Between Testicular Stem Cell Survival, Sperm Production, and Fertility in the Mouse After Treatment With Different Cytotoxic Agents. Journal of Andrology, 3(1), 58–68. https://doi.org/10.1002/j.1939-4640.1982.tb00646.x
Meistrich, M. L., Finch, M., Cunha, M. F. da, Hacker, U. & Au, W. W. (1982b). Damaging effects of fourteen chemotherapeutic drugs on mouse testis cells. Cancer Research, 42(1), 122–131.
Meistrich, M. L., Wilson, G., Brown, B. W., Cunha, M. F. da & Lipshultz, L. I. (1992). Impact of cyclophosphamide on long-term reduction in sperm count in men treated with combination chemotherapy for Ewing and soft tissue sarcomas. Cancer, 70(11), 2703–2712. https://doi.org/10.1002/1097-0142(19921201)70:11<2703::aid-cncr2820701123>3.0.co;2-x
Newman, H., Catt, S., Vining, B., Vollenhoven, B. & Horta, F. (2021). DNA repair and response to sperm DNA damage in oocytes and embryos, and the potential consequences in ART: a systematic review. Molecular Human Reproduction, 28(1), gaab071. https://doi.org/10.1093/molehr/gaab071
Okada, K. & Fujisawa, M. (2018). Recovery of Spermatogenesis Following Cancer Treatment with Cytotoxic Chemotherapy and Radiotherapy. The World Journal of Men’s Health, 36(2), 166–174. https://doi.org/10.5534/wjmh.180043
Olsen, A.-K., Lindeman, B., Wiger, R., Duale, N. & Brunborg, G. (2005). How do male germ cells handle DNA damage? Toxicology and Applied Pharmacology, 207(2), 521–531. https://doi.org/10.1016/j.taap.2005.01.060
Richter, P., Calamera, J. C., Morgenfeld, M. C., Kierszenbaum, A. L., Lavieri, J. C. & Mancini, R. E. (1970). Effect of chlorambucil on spermatogenesis in the human with malignant lymphoma. Cancer, 25(5), 1026–1030. https://doi.org/10.1002/1097-0142(197005)25:5<1026::aid-cncr2820250506>3.0.co;2-c
Roeder, G. S. & Bailis, J. M. (2000). The pachytene checkpoint. Trends in Genetics : TIG, 16(9), 395–403. https://doi.org/10.1016/s0168-9525(00)02080-1
Rübe, C. E., Zhang, S., Miebach, N., Fricke, A. & Rübe, C. (2011). Protecting the heritable genome: DNA damage response mechanisms in spermatogonial stem cells. DNA Repair, 10(2), 159–168. https://doi.org/10.1016/j.dnarep.2010.10.007
Soll, J. M., Sobol, R. W. & Mosammaparast, N. (2017). Regulation of DNA Alkylation Damage Repair: Lessons and Therapeutic Opportunities. Trends in Biochemical Sciences, 42(3), 206–218. https://doi.org/10.1016/j.tibs.2016.10.001
Stocks, S. J., Agius, R. M., Cooley, N., Harrison, K. L., Brison, D. R., Horne, G., Gibbs, A. & Povey, A. C. (2010). Alkylation of sperm DNA is associated with male factor infertility and a reduction in the proportion of oocytes fertilised during assisted reproduction. Mutation Research/Genetic Toxicology and Environmental Mutagenesis, 698(1–2), 18–23. https://doi.org/10.1016/j.mrgentox.2010.02.019
Sriram, S., Macedo, T., Mavinkurve-Groothuis, A., Wetering, M. van de & Looijenga, L. H. J. (2024). Alkylating agents-induced gonadotoxicity in prepubertal males: Insights on the clinical and preclinical front. Clinical and Translational Science, 17(7), e13866. https://doi.org/10.1111/cts.13866
Swayne, B. G., Kawata, A., Behan, N. A., Williams, A., Wade, M. G., MacFarlane, A. J. & Yauk, C. L. (2012). Investigating the effects of dietary folic acid on sperm count, DNA damage and mutation in Balb/c mice. Mutation Research/Fundamental and Molecular Mechanisms of Mutagenesis, 737(1–2), 1–7. https://doi.org/10.1016/j.mrfmmm.2012.07.002
van Zeeland, A. A., Groot, A. de & Neuhäuser-Klaus, A. (1990). DNA adduct formation in mouse testis by ethylating agents: a comparison with germ-cell mutagenesis. Mutation Research/Fundamental and Molecular Mechanisms of Mutagenesis, 231(1), 55–62. https://doi.org/10.1016/0027-5107(90)90176-5
Yin, J., Sun, K. & Chen, B. (2014). Time-dependent toxic effects of N-ethyl-N-nitrosourea on the testes of male C57BL/6J mice: a histological and ultrastructural study. International Journal of Clinical and Experimental Pathology, 8(2), 1830–1843.